Relations of Homo sapiens water in HumanCyc, through Pathway Commons
These relations were computed from reaction records, so a cited paper may support only one of the underlying steps.

water is produced from hydrogencarbonate [PMID 120192, 234739, 1311094, 1554744, 2111324, 2169869 and 48 more].
water is used to produce (R)-NADPHX(4-); (S)-NADPHX(4-); ADP(3-) [PMID 17662945]; ADP-D-ribose(2-) [PMID 8382685, 8394137, 8527488, 10331643, 11866528, 16690024 and 2 more]; GDP(3-) [PMID 12234496, 12600208]; NAD(1-); NADH(2-); NMNH(2-); adenosine 5'-monophosphate(2-); hydrogenphosphate [PMID 12234496, 12600208, 17662945]; hydron; nicotinamide [PMID 8382685, 8394137, 8527488, 10331643, 11866528, 16690024 and 2 more].
water reacts with ATP(4-) [PMID 8955160, 9676430, 17466261, 17662945]; NAD(1-) [PMID 1637327, 2129526, 8382685, 8394137, 8527488, 10331643 and 5 more]; NADP(3-) [PMID 8382685, 8394137]; NADPH(4-).